MNXR180448: Glutamate-Pyruvate Aminotransferase

Reaction: 2-oxoglutarate + alanine = pyruvate + L-glutamate
Mass and charge balanced.
EC numbers: 2.6.1.2 (alanine transaminase)

The same reaction in each source database:
- ModelSEED rxn33940 (Glutamate-Pyruvate Aminotransferase; JM_Cre_253): Pyruvate + L-Glutamate = 2-Oxoglutarate + Alanine
